GPAT2 (Homo sapiens): relations recorded in Comparative Toxicogenomics Database

GPAT2 is affected by S-(1,2-dichlorovinyl)-L-cysteine [PMID 35811015]; lipopolysaccharide [PMID 35811015]; nickel atom [PMID 24768652]; tebuconazole [PMID 30458266]; valproic acid [PMID 29154799].